Pathway figure: Insulin stimulates glucose transport through multiple signaling pathways
Paper: Closing in on the cause of insulin resistance and type 2 diabetes. Matthew J. Brady, et al. J Clin Invest. 1999 Sep 15;104(6):675-676. PMC408446, Figure 1
Possible Homo sapiens genes, matched automatically to the figure's text: AKT1, AKT2, AKT3, VAMP2

Caption: Insulin stimulates glucose transport through multiple signaling pathways. Insulin causes the release of glucose storage vesicles (GSV) from intracellular tethering sites. Additionally, insulin stimulates the binding of the vesicular protein VAMP2 to syntaxin-4, allowing for vesicle docking at the plasma membrane. It is likely that insulin promotes GSV trafficking to the plasma membrane via a PI 3-kinase/Akt–dependent signaling cascade, but uses a PI 3-kinase–independent pathway to regulate vesicular fusion with the cell membrane.
